MNXR154894: Biomass objective function

Reaction: 30 ADP (MNXM40333) + 30 phosphate (MNXM9) = BIOMASS + 0.0977 Biomass metabolite: glycogen and carbohydrates (MNXM1092613) + 0.00119 Biomass metabolite: cofactors and ions (MNXM1092614) + 0.0795 Cell wall component of biomass (MNXM1092615) + 0.0073 DNA component of biomass (MNXM1092616) + 0.159 Lipid component of biomass (MNXM1092617) + 0.0197 Pigment component of biomass (MNXM1092618) + 0.5112 Protein component of biomass (MNXM1092619) + 0.1136 RNA component of biomass (MNXM1092620) + 30 ATP (MNXM3) + 30 H2O (WATER)
Not balanced or not checked.

The same reaction in each source database:
- BiGG BIOMASS__1 (Biomass objective function): 30 ADP C10H12N5O10P2 + 30 H+ + 30 Phosphate = BIOMASS + 30 ATP C10H12N5O13P3 + 30 H2O H2O + 0.5112 Protein component of biomass + 0.0795 Cell wall component of biomass + 0.0197 Pigment component of biomass + 0.00119 Biomass metabolite: cofactors and ions + 0.1136 RNA component of biomass + 0.0073 DNA component of biomass + 0.0977 Biomass metabolite: glycogen and carbohydrates + 0.159 Lipid component of biomass
